Caption: Simplified conceptual model for the central metabolism of oilseed rape and the regulation of carbon partitioning. The network shown represents the most relevant pathways and includes all measured metabolites with strong correlation to flux into fatty acid synthesis or starch (P < 2%). Nonmeasured metabolites are added to complete pathways and are shown in gray. All color-coded fluxes, enzymes, and metabolites have opposite signs in correlation coefficients for lipid and starch, respectively. Red color indicates positive correlation to lipid and negative correlation to starch, being at least in one case highly significant (P < 2%). ACC, Acetyl-coenzyme A carboxylase; FAS, fatty acid synthesis; G6PDH, Glc-6-P dehydrogenase; GAPDH, glyceraldehyde 3-phosphate dehydrogenase; HK-Glc, hexokinase; PDH, pyruvate dehydrogenase; PEPCK, phosphoenolpyruvate carboxykinase; PGI, phosphoglucose isomerase; PGK, phosphoglycerate kinase; PGM, phosphoglycerate mutase; PPDK, pyrophosphate:pyruvate dikinase; PPP, pentose phosphate pathway.
Paper: Quantitative Multilevel Analysis of Central Metabolism in Developing Oilseeds of Oilseed Rape during in Vitro Culture. Jörg Schwender, et al. Plant Physiol. 2015 Jul;168(3):828-848. PMC4741336, Figure 7
Pathway figure: Simplified conceptual model for the central metabolism of oilseed rape and the regulation of carbon partitioning
